Model depicting the signalling pathway from DR5 to SRF-mediated transcription of MyoD
Basal Signalling Through Death Receptor 5 and Caspase 3 Activates p38 Kinase to Regulate Serum Response Factor (SRF)-Mediated MyoD Transcription. Jason A. Ross, et al. J Mol Signal. 2020;14:1. PMC7207250, F8

Model depicting the signalling pathway from DR5 to SRF-mediated transcription of MyoD. Basal signaling from DR5 to capases 8 and 3 results in specifically phosphorylated p38. Active p38 in turn leads to specifically phosphorylated SRF, SRF binding to the CArG box in the DRR of the MyoD enhancer, and expression of MyoD.

Candidate Homo sapiens genes, from OCR of the figure and alias matching: TNFRSF10B, CASP1, CASP2, CASP8, CASP9, CASP14, CASP12, CASP3, CASP4, CASP5, CASP6, CASP7, CASP10, MAPK14, MAPK11, MAPK13, MAPK12, SRF, MYOD1
